MNXR165962: penicillin amidase

Reaction: 6-aminopenicillanate (MNXM2495) + a carboxylate (MNXM739611) = a penicillin (MNXM96383) + H2O (WATER)
Not balanced or not checked.
EC numbers: 3.5.1.11 (penicillin amidase)

The same reaction in each source database:
- Rhea 18693: a penicillin + H2O = 6-aminopenicillanate + a carboxylate
